Nuclear factor-kappa light chain enhancer of activated B cells (NFKB) pathways
Targeting NF-κB-Inducing Kinase (NIK) in Immunity, Inflammation, and Cancer. Kathryn M. Pflug, et al. Int J Mol Sci. 2020 Nov;21(22):8470. PMC7696043, Figure 1

Nuclear factor-kappa light chain enhancer of activated B cells (NF-κB) pathways. NF-κB pathways are stimulated by various cytokines, bacteria, or viruses on different receptors. Activation of the canonical NF-κB pathway leads to various kinases, including transforming growth factor beta-activated kinase 1 (TAK1), phosphorylating the inhibitor of kappa B kinase (IKK) complex preferentially activating IKKβ. Inhibitory kappa B kinase beta (IKKβ) then phosphorylates p105 bound to RelA targeting p105 for partial proteasomal degradation into p50. Additionally, IKKβ phosphorylates IκBα targeting it for proteasomal degradation allowing p50-RelA to translocate to the nucleus. Activation of the noncanonical NF-κB pathway leads to NF-κB-inducing kinase (NIK) activation and subsequent phosphorylation of IKKα. Inhibitory kappa B kinase alpha (IKKα) then phosphorylates p100 marking it for partial proteasomal degradation into p52. RelB bound p52 is then translocated to the nucleus to regulate gene transcription. NF-κB-inducing kinase (NIK) is also able to facilitate canonical NF-κB pathway activation through phosphorylation of the IKKα subunit.

Automatic matches of the figure's words to Homo sapiens gene names (unchecked): LTA, LTB, RELA, RELB
